solute carrier family 25 (mitochondrial basic amino acids transporter), member 29
KEGG ortholog K28105
Symbol: SLC25A29, CACL

Functional classification:
- KEGG Orthology (KO) > Brite Hierarchies > Protein families: signaling and cellular processes > Transporters
- Transporters > Solute carrier family (SLC) > SLC25: Mitochondrial carrier

Genes in model organisms:
- Homo sapiens (human): SLC25A29
- Mus musculus (house mouse): Slc25a29
- Drosophila melanogaster (fruit fly): CG4995
- Caenorhabditis elegans (nematode): slc-25A29
- Arabidopsis thaliana (thale cress): BAC2, MBAC1
- Rattus norvegicus (rat): Slc25a29
- Danio rerio (zebrafish): slc25a29l, slc25a29
- Oryza sativa japonica (Japanese rice): 4326735, 9267032

Cross-references:
- GO: 0015174
- TC: 2.A.29.8.5 2.A.29.8.6 2.A.29.8.9 2.A.29.8.13

References:
- Camacho JA and Rioseco-Camacho N. The human and mouse SLC25A29 mitochondrial transporters rescue the deficient ornithine metabolism in fibroblasts of patients with the hyperornithinemia-hyperammonemia-homocitrullinuria (HHH) syndrome. Pediatr Res 66:35-41 (2009) doi:10.1203/PDR.0b013e3181a283c1
- Palmieri L et al. Arabidopsis mitochondria have two basic amino acid transporters with partially overlapping specificities and differential expression in seedling development. Biochim Biophys Acta 1757:1277-83 (2006) doi:10.1016/j.bbabio.2006.03.025
